Superoxides
Mus musculus, Comparative Toxicogenomics Database, MeSH D013481

Superoxides results in increased expression of mRNA:
- Ddit3, Gas5 (PMID 16400006)
- Fos, Jun (PMID 9067545)
- Ccl2 (PMID 8856246)

Superoxides results in increased expression of protein:
- Ddit3, Gas5 (PMID 16400006)
- Pon2 (PMID 15544923)
- Ptgs2 (PMID 10718345)

Superoxides results in increased phosphorylation of protein:
- Mapk8, Mapk9 (PMID 33290831)

Superoxides results in decreased activity of protein:
- Aco1 (PMID 28542246)

Superoxides affects the localization of protein:
- Cd38 (PMID 23940720)

Interactions in context:
- ABCC1 protein affects the reaction [AGT protein results in increased abundance of Superoxides] (PMID 17272743)
- [SOD1 protein results in decreased abundance of Superoxides] which results in increased expression of ACO1 protein (PMID 28542246)
- 1,2-bis(2-aminophenoxy)ethane-N,N,N',N'-tetraacetic acid inhibits the reaction [AGT protein modified form results in increased abundance of Superoxides] (PMID 12606818)
- acetovanillone inhibits the reaction [AGT protein results in increased abundance of Superoxides] (PMID 17391658)
- AGT protein modified form results in increased abundance of Superoxides (PMID 12606818, 16864745, 22753205)
- AGT protein results in increased abundance of Superoxides (PMID 17391658, 18768397)
- ATOX1 protein inhibits the reaction [AGT protein modified form results in increased abundance of Superoxides] (PMID 22753205)
- ATP7A mutant form promotes the reaction [AGT protein results in increased abundance of Superoxides] (PMID 18768397)
- diphenyleneiodonium inhibits the reaction [AGT protein modified form results in increased abundance of Superoxides] (PMID 12606818)
- NOS3 protein affects the reaction [AGT protein results in increased abundance of Superoxides] (PMID 17272743)
- Propranolol inhibits the reaction [AGT protein modified form results in increased abundance of Superoxides] (PMID 12606818)
- SOD1 protein inhibits the reaction [AGT protein results in increased abundance of Superoxides] (PMID 17391658)
- SOD3 protein inhibits the reaction [AGT protein modified form results in increased abundance of Superoxides] (PMID 16864745)
- tempol inhibits the reaction [AGT protein modified form results in increased abundance of Superoxides] (PMID 22753205)
- tempol inhibits the reaction [ATP7A mutant form promotes the reaction [AGT protein results in increased abundance of Superoxides]] (PMID 18768397)
- [ALDH5A1 gene mutant form results in increased susceptibility to 9-(6-aminopyridin-3-yl)-1-(3-(trifluoromethyl)phenyl)benzo(h)(1,6)naphthyridin-2(1H)-one] which results in increased abundance of Superoxides (PMID 29031482)
- [ALDH5A1 gene mutant form results in increased susceptibility to NCS 382] which results in increased abundance of Superoxides (PMID 29031482)
- APOE gene mutant form results in increased abundance of Superoxides (PMID 11397713)
- APOE gene mutant form results in increased chemical synthesis of Superoxides (PMID 12871831)
- imisopasem manganese inhibits the reaction [APOE gene mutant form results in increased chemical synthesis of Superoxides] (PMID 12871831)
- manganese(III)-tetrakis(4-benzoic acid)porphyrin inhibits the reaction [APOE gene mutant form results in increased abundance of Superoxides] (PMID 11397713)
- ARRB2 protein affects the abundance of Superoxides (PMID 16210646)
- ATP7A gene mutant form promotes the reaction [Streptozocin results in increased chemical synthesis of Superoxides] (PMID 23884884)
- ATP7A mutant form results in increased abundance of Superoxides (PMID 18768397)
- ATP7A protein inhibits the reaction [Streptozocin results in increased chemical synthesis of Superoxides] (PMID 23884884)
- [ATP7A protein results in increased activity of SOD3 protein] which results in decreased chemical synthesis of Superoxides (PMID 23884884)
- CBS protein affects the abundance of Superoxides (PMID 23024785)
- SMPD1 protein affects the reaction [CBS protein affects the abundance of Superoxides] (PMID 23024785)
- 1,3-dimethylthiourea inhibits the reaction [Superoxides results in increased expression of CCL2 mRNA] (PMID 8856246)
- tempol inhibits the reaction [Superoxides affects the localization of CD38 protein] (PMID 23940720)
- CYBB mutant form inhibits the reaction [Homocysteine results in increased abundance of Superoxides] (PMID 21647593)
- CYBB protein affects the reaction [Folic Acid deficiency results in increased chemical synthesis of Superoxides] (PMID 20116427)
- CYBB protein affects the reaction [Homocysteine results in increased abundance of Superoxides] (PMID 20116427)
- CYBB protein promotes the reaction [[Doxorubicin co-treated with NADP] results in increased abundance of Superoxides] (PMID 17275678)
- CYP1A1 protein results in increased abundance of Superoxides (PMID 20634294)
- DDIT3 protein results in increased abundance of Superoxides (PMID 16400006)
- [DDIT3 protein results in increased abundance of Superoxides] which results in decreased expression of ITGA3 protein (PMID 16400006)
- [DDIT3 protein results in increased abundance of Superoxides] which results in decreased expression of ITGB1 protein (PMID 16400006)
- EDN1 protein results in increased abundance of Superoxides (PMID 23940720)
- NOX1 mutant form inhibits the reaction [EDN1 protein results in increased abundance of Superoxides] (PMID 23940720)
- EPO protein inhibits the reaction [[NOS3 protein co-treated with sapropterin deficiency] results in increased chemical synthesis of Superoxides] (PMID 25490417)
- SOD2 protein inhibits the reaction [Superoxides results in increased expression of FOS mRNA] (PMID 9067545)
- GCH1 protein affects the abundance of Superoxides (PMID 21963838)
- Deferoxamine inhibits the reaction [HMOX1 protein results in increased abundance of Superoxides] (PMID 18073186)
- HMOX1 protein results in increased abundance of Superoxides (PMID 18073186)
- [[Simvastatin co-treated with Lipopolysaccharides] results in increased expression of HMOX1 protein] which results in increased abundance of Superoxides (PMID 18073186)
- zinc protoporphyrin inhibits the reaction [HMOX1 protein results in increased abundance of Superoxides] (PMID 18073186)
- HSPB1 protein results in decreased abundance of Superoxides (PMID 14975446)
- [tetrakis(N-methyl-4-pyridiniumyl)porphine manganese(III) complex results in decreased abundance of Superoxides] which results in decreased expression of HSPB1 protein (PMID 19193722)
- IER3 protein affects the chemical synthesis of Superoxides (PMID 20713914)
- SOD2 protein inhibits the reaction [Superoxides results in increased expression of JUN mRNA] (PMID 9067545)
- acetovanillone inhibits the reaction [LEP protein results in increased abundance of Superoxides] (PMID 16380530)
- BQ 788 inhibits the reaction [LEP protein results in increased abundance of Superoxides] (PMID 16380530)
- cyclo(Trp-Asp-Pro-Val-Leu) inhibits the reaction [LEP protein results in increased abundance of Superoxides] (PMID 16380530)
- LEP protein results in increased abundance of Superoxides (PMID 16380530)
- acetovanillone inhibits the reaction [LEPR gene mutant form results in increased abundance of Superoxides] (PMID 19478208)
- LEPR gene mutant form results in increased abundance of Superoxides (PMID 19478208)
- Resveratrol inhibits the reaction [LEPR gene mutant form results in increased abundance of Superoxides] (PMID 19478208)
- [Ozone results in increased expression of NOS2 protein] which results in increased abundance of Superoxides (PMID 11919077)
- [NOS3 protein co-treated with sapropterin deficiency] results in increased chemical synthesis of Superoxides (PMID 25490417)
- diphenyleneiodonium inhibits the reaction [NOX1 protein results in increased abundance of Superoxides] (PMID 24912985)
- NOX1 protein results in increased abundance of Superoxides (PMID 24912985)
- [Resveratrol results in decreased expression of and results in decreased activity of NOX3 protein] which results in decreased abundance of Superoxides (PMID 20675566)
- PARK7 protein affects the reaction [Paraquat results in increased abundance of Superoxides] (PMID 21300143)
- PINK1 protein affects the abundance of Superoxides (PMID 21421046)
- Mn(III) meso-tetrakis(N-n-butoxyethylpyridinium-2-yl)porphyrin inhibits the reaction [POLG protein results in increased chemical synthesis of Superoxides] (PMID 30038268)
- POLG gene mutant form results in increased chemical synthesis of Superoxides (PMID 30038268)
- polyethylene glycol-superoxide dismutase inhibits the reaction [POLG gene mutant form results in increased chemical synthesis of Superoxides] (PMID 30038268)
- Rotenone promotes the reaction [POLG gene mutant form results in increased chemical synthesis of Superoxides] (PMID 30038268)
- diphenyleneiodonium inhibits the reaction [[POR protein results in increased metabolism of Diquat] which results in increased abundance of Superoxides] (PMID 21215309)
- [POR protein results in increased metabolism of Diquat] which results in increased abundance of Superoxides (PMID 21215309)
- Resveratrol inhibits the reaction [Superoxides results in increased expression of PTGS2 protein] (PMID 10718345)
- SOD1 protein results in decreased abundance of Superoxides (PMID 15829915, 21900685, 28542246)
- SOD1 protein results in increased abundance of Superoxides (PMID 21443684)
- SOD2 protein affects the abundance of Superoxides (PMID 20304815)
- SOD2 protein affects the chemical synthesis of Superoxides (PMID 20638473)
- SOD2 protein affects the reaction [Troglitazone results in increased abundance of Superoxides] (PMID 17150972)
- SOD2 protein inhibits the reaction [sodium arsenite results in increased abundance of Superoxides] (PMID 25561743)
- SOD2 protein results in decreased abundance of Superoxides (PMID 26108578)
- [tetrakis(N-methyl-4-pyridiniumyl)porphine manganese(III) complex results in decreased abundance of Superoxides] which results in decreased expression of SOD2 protein (PMID 19193722)
- SOD3 gene mutant form promotes the reaction [Streptozocin results in increased chemical synthesis of Superoxides] (PMID 23884884)
- [Streptozocin results in decreased activity of SOD3 protein] which results in increased chemical synthesis of Superoxides (PMID 23884884)
- TGFB1 protein results in increased abundance of Superoxides (PMID 12606818)
- TNF gene mutant form results in decreased abundance of Superoxides (PMID 19478208)
- TNF protein affects the abundance of Superoxides (PMID 19478208)
- TNF protein inhibits the reaction [Dichloroacetic Acid results in increased abundance of Superoxides] (PMID 15450858)
- 2-acetylphenothiazine inhibits the reaction [VAV2 protein results in increased abundance of Superoxides] (PMID 23940720)
- diphenyleneiodonium inhibits the reaction [VAV2 protein results in increased abundance of Superoxides] (PMID 23940720)
- VAV2 protein results in increased abundance of Superoxides (PMID 23940720)
- VDR protein results in decreased abundance of Superoxides (PMID 25201890)

Effects on cell and tissue processes:
- [N-acetyltryptophan results in decreased cellular response to gamma radiation] which results in decreased abundance of Superoxides, in Macrophages, Cell Line, Tumor, Mitochondria (PMID 37702290)
- [sodium arsenite results in increased cellular response to UV-B] which results in increased abundance of Superoxides, in Skin, Epithelial Cells, Cell Line (PMID 30456849)
- [3-nitropropionic acid results in increased detection of oxidative stress] which results in increased abundance of Superoxides, in Embryo, Mammalian (PMID 39832703)
- [3-nitropropionic acid results in increased detection of oxidative stress] which results in increased abundance of Superoxides, in Embryo, Mammalian, Mitochondria (PMID 39832703)
- [Cantharidin results in increased detection of oxidative stress] which results in increased abundance of Superoxides, in Kidney (PMID 36907384)
- [Chlorpyrifos results in increased detection of oxidative stress] which results in increased abundance of Superoxides, in Microglia, Cell Line, Transformed (PMID 33839396)
- [Diethylhexyl Phthalate affects detection of oxidative stress] which results in increased abundance of Superoxides, in Ovary (PMID 26845775)
- [fluorene-9-bisphenol results in increased detection of oxidative stress] which results in increased abundance of Superoxides, in Embryo, Mammalian (PMID 39986567)
- KDM5C protein inhibits the reaction [[Particulate Matter results in increased detection of oxidative stress] which results in increased abundance of Superoxides], in Fetus, Cerebral Cortex, Neurons, Mitochondria (PMID 39180775)
- KDM6A protein inhibits the reaction [[Particulate Matter results in increased detection of oxidative stress] which results in increased abundance of Superoxides], in Fetus, Cerebral Cortex, Neurons, Mitochondria (PMID 39180775)
- [Particulate Matter results in increased detection of oxidative stress] which results in increased abundance of Superoxides, in Fetus, Cerebral Cortex, Neurons, Mitochondria (PMID 39180775)
- [Acetaminophen results in decreased mitochondrial electron transport, ubiquinol to cytochrome c] which results in increased chemical synthesis of Superoxides, in Hepatocytes, Mitochondria (PMID 33290831)
- [antimycin results in decreased mitochondrial electron transport, ubiquinol to cytochrome c] which results in increased chemical synthesis of Superoxides, in Hepatocytes (PMID 33290831)
- [myxothiazol results in decreased mitochondrial electron transport, ubiquinol to cytochrome c] which results in increased chemical synthesis of Superoxides, in Hepatocytes (PMID 33290831)
- [Rosiglitazone affects mitochondrial electron transport, ubiquinol to cytochrome c] which results in increased abundance of Superoxides, in Heart, Mitochondria (PMID 24449420)
- [Superoxides results in decreased activity of ACO1 protein] which results in increased negative regulation of aconitate hydratase activity, in Liver (PMID 28542246)
- [Superoxides results in decreased activity of ACO1 protein] which results in increased negative regulation of DNA-binding transcription factor activity, in Liver (PMID 28542246)
- [SOD1 protein results in decreased abundance of Superoxides] which results in increased positive regulation of aconitate hydratase activity, in Liver (PMID 28542246)
- [SOD1 protein results in decreased abundance of Superoxides] which results in increased positive regulation of DNA-binding transcription factor activity, in Liver (PMID 28542246)
- [Acetaminophen results in increased positive regulation of JNK cascade] which results in increased chemical synthesis of Superoxides, in Mitochondria, Liver (PMID 33290831)
- 1-(2-bromophenyl)-3-(7-cyano-3H-benzotriazol-4-yl)urea inhibits the reaction [[AGT protein modified form results in increased positive regulation of NAD(P)H oxidase activity] which results in increased chemical synthesis of Superoxides], in Aorta (PMID 27678262)
- [AGT protein modified form results in increased positive regulation of NAD(P)H oxidase activity] which results in increased chemical synthesis of Superoxides, in Aorta (PMID 27678262)
- [AGT protein modified form results in increased abundance of Superoxides] which results in decreased positive regulation of potassium ion transmembrane transport, in Brain, Neurons, Cell Line, Tumor (PMID 24363997)
- Grape Seed Proanthocyanidins inhibits the reaction [[Hydrogen Peroxide results in increased positive regulation of reactive oxygen species biosynthetic process] which results in increased abundance of Superoxides], in Osteoblasts, Cell Line, Mitochondria (PMID 25242411)
- [Hydrogen Peroxide results in increased positive regulation of reactive oxygen species biosynthetic process] which results in increased abundance of Superoxides, in Osteoblasts, Cell Line, Mitochondria (PMID 25242411)
- [lanthanum chloride results in increased positive regulation of reactive oxygen species biosynthetic process] which results in increased abundance of Superoxides, in Lung (PMID 24142884)
- [sodium arsenite results in increased positive regulation of superoxide anion generation] which results in increased abundance of Superoxides, in Epidermal Cells, Cell Line (PMID 25561743)
- [Azacitidine affects reactive oxygen species metabolic process] which results in increased abundance of Superoxides, in Hematopoietic Stem Cells (PMID 32278510)
- [[Azacitidine affects reactive oxygen species metabolic process] which results in increased superoxide anion generation] which results in increased abundance of Superoxides, in Hematopoietic Stem Cells (PMID 32278510)
- Bleomycin inhibits the reaction [[Azacitidine affects reactive oxygen species metabolic process] which results in increased abundance of Superoxides], in Hematopoietic Stem Cells (PMID 32278510)
- Bleomycin inhibits the reaction [[[Azacitidine affects reactive oxygen species metabolic process] which results in increased superoxide anion generation] which results in increased abundance of Superoxides], in Hematopoietic Stem Cells (PMID 32278510)
- 3-methyladenine promotes the reaction [[PNPLA2 gene mutant form results in increased response to hydrostatic pressure] which results in increased abundance of Superoxides], in Myocytes, Cardiac (PMID 35218467)
- epoxomicin inhibits the reaction [[PNPLA2 gene mutant form results in increased response to hydrostatic pressure] which results in increased abundance of Superoxides], in Heart (PMID 35218467)
- [PNPLA2 gene mutant form results in increased response to hydrostatic pressure] which results in increased abundance of Superoxides, in Heart (PMID 35218467)
- Sirolimus inhibits the reaction [[PNPLA2 gene mutant form results in increased response to hydrostatic pressure] which results in increased abundance of Superoxides], in Myocytes, Cardiac (PMID 35218467)
- VO-OHpic promotes the reaction [[PNPLA2 gene mutant form results in increased response to hydrostatic pressure] which results in increased abundance of Superoxides], in Heart (PMID 35218467)
- [Quercetin results in decreased response to muscle activity] which results in decreased abundance of Superoxides, in Muscle, Skeletal (PMID 27583449)
- [7-ketocholesterol affects superoxide anion generation] which results in increased abundance of Superoxides, in Oligodendroglia, Cell Line, Transformed (PMID 29065513)
- [AGT protein affects superoxide anion generation] which results in increased abundance of Superoxides, in Kidney Glomerulus (PMID 24386282)
- alpha-Tocopherol inhibits the reaction [[7-ketocholesterol affects superoxide anion generation] which results in increased abundance of Superoxides], in Oligodendroglia, Cell Line, Transformed (PMID 29065513)
- argan oil inhibits the reaction [[7-ketocholesterol affects superoxide anion generation] which results in increased abundance of Superoxides], in Oligodendroglia, Cell Line, Transformed (PMID 29065513)
- [aristolochic acid I results in increased superoxide anion generation] which results in increased abundance of Superoxides, in Liver, Cell Line, Tumor, Mitochondria (PMID 39426658)
- ATG7 protein affects the reaction [Sirolimus inhibits the reaction [[[manganese chloride results in increased abundance of Manganese] which affects superoxide anion generation] which results in increased abundance of Superoxides]], in Astrocytes, Cells, Cultured, Mitochondria (PMID 31690173)
- [Buthionine Sulfoximine affects superoxide anion generation] which results in increased abundance of Superoxides, in Embryo, Mammalian, Fibroblasts, Cells, Cultured, Mitochondria (PMID 32585298)
- [[Cadmium Chloride results in increased abundance of Cadmium] which affects superoxide anion generation] which results in increased abundance of Superoxides, in Liver (PMID 34952138)
- [[Cadmium Chloride results in increased abundance of Cadmium] which affects superoxide anion generation] which results in increased abundance of Superoxides, in Liver, Cell Line (PMID 34952138)
- [Chlorpyrifos results in increased superoxide anion generation] which results in increased abundance of Superoxides, in Microglia, Cell Line, Transformed (PMID 33839396)
- [Cisplatin results in increased superoxide anion generation] which results in increased abundance of Superoxides, in Ovary (PMID 31874189)
- [Cobalt-60 affects superoxide anion generation] which results in increased abundance of Superoxides, in Macrophages, Cell Line, Tumor, Mitochondria (PMID 37702290)
- Dexamethasone inhibits the reaction [[[IL10 protein co-treated with Lipopolysaccharides] affects superoxide anion generation] which results in increased abundance of Superoxides], in Ascitic Fluid (PMID 37177863)
- Dexamethasone inhibits the reaction [[Lipopolysaccharides affects superoxide anion generation] which results in increased abundance of Superoxides], in Ascitic Fluid (PMID 37177863)
- [Doxorubicin affects superoxide anion generation] which results in increased abundance of Superoxides, in Heart Ventricles (PMID 28608983)
- FAU protein affects the reaction [[hydroquinone affects superoxide anion generation] which results in increased abundance of Superoxides], in Thymus Gland, Cell Line (PMID 22687461)
- Folic Acid inhibits the reaction [[AGT protein affects superoxide anion generation] which results in increased abundance of Superoxides], in Kidney Glomerulus (PMID 24386282)
- Folic Acid inhibits the reaction [[Doxorubicin affects superoxide anion generation] which results in increased abundance of Superoxides], in Heart Ventricles (PMID 28608983)
- [Glutamic Acid affects superoxide anion generation] which results in increased abundance of Superoxides, in Neurons, Cell Line, Tumor (PMID 27654887)
- [hydroquinone affects superoxide anion generation] which results in increased abundance of Superoxides, in Thymus Gland, Cell Line (PMID 22687461)
- [[IL10 protein co-treated with Lipopolysaccharides] affects superoxide anion generation] which results in increased abundance of Superoxides, in Ascitic Fluid (PMID 37177863)
- [LEP protein mutant form results in increased superoxide anion generation] which results in increased abundance of Superoxides, in Heart (PMID 38906502)
- [Lipopolysaccharides affects superoxide anion generation] which results in increased abundance of Superoxides, in Ascitic Fluid (PMID 37177863)
- [[manganese chloride results in increased abundance of Manganese] which affects superoxide anion generation] which results in increased abundance of Superoxides, in Astrocytes, Cells, Cultured, Mitochondria (PMID 31690173)
- [mono-(2-ethylhexyl)phthalate affects superoxide anion generation] which results in increased abundance of Superoxides, in Leydig Cells, Cell Line, Mitochondria (PMID 34627990)
- N-acetyltryptophan inhibits the reaction [[Cobalt-60 affects superoxide anion generation] which results in increased abundance of Superoxides], in Macrophages, Cell Line, Tumor, Mitochondria (PMID 37702290)
- NG-Nitroarginine Methyl Ester inhibits the reaction [[Doxorubicin affects superoxide anion generation] which results in increased abundance of Superoxides], in Heart Ventricles (PMID 28608983)
- [Nicotine results in increased superoxide anion generation] which results in increased abundance of Superoxides, in Peritoneum, Macrophages (PMID 19778253)
- OGG1 protein affects the reaction [[Buthionine Sulfoximine affects superoxide anion generation] which results in increased abundance of Superoxides], in Embryo, Mammalian, Fibroblasts, Cells, Cultured, Mitochondria (PMID 32585298)
- [[Paraquat co-treated with Maneb] affects superoxide anion generation] which results in increased abundance of Superoxides, in Microglia, Cell Line (PMID 29568078)
- [Particulate Matter affects superoxide anion generation] which affects the abundance of Superoxides, in Adipose Tissue, Brown (PMID 21745393)
- [Particulate Matter affects superoxide anion generation] which results in increased abundance of Superoxides, in Liver (PMID 20554909)
- Ru265 inhibits the reaction [[aristolochic acid I results in increased superoxide anion generation] which results in increased abundance of Superoxides], in Liver, Cell Line, Tumor, Mitochondria (PMID 39426658)
- Sirolimus inhibits the reaction [[[manganese chloride results in increased abundance of Manganese] which affects superoxide anion generation] which results in increased abundance of Superoxides], in Astrocytes, Cells, Cultured, Mitochondria (PMID 31690173)
- Taurine inhibits the reaction [[[Paraquat co-treated with Maneb] affects superoxide anion generation] which results in increased abundance of Superoxides], in Microglia, Cell Line (PMID 29568078)
- TLR4 protein affects the reaction [[[IL10 protein co-treated with Lipopolysaccharides] affects superoxide anion generation] which results in increased abundance of Superoxides], in Ascitic Fluid (PMID 37177863)
- TLR4 protein affects the reaction [[Lipopolysaccharides affects superoxide anion generation] which results in increased abundance of Superoxides], in Ascitic Fluid (PMID 37177863)
- TLR4 protein affects the reaction [TNFRSF1A protein affects the reaction [[[IL10 protein co-treated with Lipopolysaccharides] affects superoxide anion generation] which results in increased abundance of Superoxides]], in Ascitic Fluid (PMID 37177863)
- TLR4 protein affects the reaction [TNFRSF1A protein affects the reaction [[Lipopolysaccharides affects superoxide anion generation] which results in increased abundance of Superoxides]], in Ascitic Fluid (PMID 37177863)
- [TLR4 protein co-treated with TNFRSF1A protein] affects the reaction [[[IL10 protein co-treated with Lipopolysaccharides] affects superoxide anion generation] which results in increased abundance of Superoxides], in Ascitic Fluid (PMID 37177863)
- TNFRSF1A protein affects the reaction [[[IL10 protein co-treated with Lipopolysaccharides] affects superoxide anion generation] which results in increased abundance of Superoxides], in Ascitic Fluid (PMID 37177863)
- TNFRSF1A protein affects the reaction [[Lipopolysaccharides affects superoxide anion generation] which results in increased abundance of Superoxides], in Ascitic Fluid (PMID 37177863)
- TNFRSF1A protein affects the reaction [TLR4 protein affects the reaction [[[IL10 protein co-treated with Lipopolysaccharides] affects superoxide anion generation] which results in increased abundance of Superoxides]], in Ascitic Fluid (PMID 37177863)
- TNFRSF1A protein affects the reaction [TLR4 protein affects the reaction [[Lipopolysaccharides affects superoxide anion generation] which results in increased abundance of Superoxides]], in Ascitic Fluid (PMID 37177863)
- [TNFRSF1A protein co-treated with TLR4 protein] affects the reaction [[Lipopolysaccharides affects superoxide anion generation] which results in increased abundance of Superoxides], in Ascitic Fluid (PMID 37177863)
- ursodoxicoltaurine inhibits the reaction [[LEP protein mutant form results in increased superoxide anion generation] which results in increased abundance of Superoxides], in Heart (PMID 38906502)
